D-arabinose degradation I

Organism: Pseudomonas aeruginosa PAO1
Source: PAMDB

Proteins:
Betaine aldehyde dehydrogenase (betB, PA5373)

Metabolites:
NADH; Water; Glycolaldehyde; Adenosine monophosphate; Hydrogen Ion; Adenosine triphosphate; NAD; Glycolic acid